An enzyme class
Reactions measured:
- NADP+ + Propanoyl-CoA <-> H+ + NADPH + Acryloyl-CoA

EC 1.3.1.84, acrylyl-CoA reductase (NADPH) (SABIO-RK enzyme)
Other names: propanoyl-CoA:NADP+ oxidoreductase
Class: Oxidoreductases > Acting on the CH-CH group of donors > With NAD(+) or NADP(+) as acceptor